RU24858
Homo sapiens, Comparative Toxicogenomics Database, MeSH C000589029

RU24858 binds to protein:
- NR3C1 (PMID 9259316)

Interactions in context:
- RU24858 inhibits the reaction [Lipopolysaccharides results in increased secretion of IL1B protein] (PMID 9259316)
- RU24858 inhibits the reaction [TNF protein results in increased secretion of IL6 protein] (PMID 10496964)
